Caption: (A) Investigation of kinetic resolution. (B) Outline of a possible pathway for photoinduced, copper-catalyzed C–N cross-couplings of alkyl halides (for the sake of simplicity, all copper complexes are illustrated as neutral species, and all processes are depicted as being irreversible; X may be serving as an inner- or an outer-sphere ligand). (C) Synthesis and structural characterization of (L*)2Cu(carbazolide) (thermal ellipsoids drawn at 50% probability and H atoms omitted for clarity). (D) Stoichiometric cross-coupling reaction with isolated (L*)2Cu(carbazolide).
Paper: Asymmetric copper-catalyzed C–N cross-couplings induced by visible light. Quirin M. Kainz, et al. Science. ;351(6274):681-684. PMC4770572, F3
Pathway figure: Asymmetric copper-catalyzed C–N cross-couplings induced by visible light
